Pathway figure: BRAF gene signaling pathway
Paper: Comparative efficiency of differential diagnostic methods for the identification of BRAF V600E gene mutation in papillary thyroid cancer (Review). Qian Liu, et al. Exp Ther Med. 2024 Apr;27(4). PMC10928970, F1
Text mining of the figure suggests these Homo sapiens genes: HRG, EGF, EGFR, ARAF, BRAF

Caption: BRAF gene signaling pathway. Normal pathway: RAF kinase, a protein encoded by BRAF, can activate downstream MEK through phosphorylation. The MAPK/ERK signaling pathway can regulate cell proliferation, differentiation, migration and apoptosis. BRAF gene mutated pathway: BRAF remains active if a pathogenic mutation occurs, which can lead to the continuous activation of RAF protein, which in turn continuously transmits signals to its downstream pathway when no chemical signal is received, thus resulting in uncontrolled cell proliferation. V600E is a common carcinogenic gene mutation site. BRAF, V-Raf murine sarcoma viral oncogene homolog B1; FGF, fibroblast growth factor; HRG, histidine-rich glycoprotein; EGF, epidermal growth factor; Her2, human epidermal growth factor receptor 2
